# 1-phosphofructokinase (fruK, PA3561); also called Fructose 1-phosphate kinase

Organism: Pseudomonas aeruginosa PAO1
General function: Involved in 1-phosphofructokinase activity
Specific function: ATP + D-fructose 1-phosphate = ADP + D- fructose 1,6-bisphosphate

## Pathways
Fructose and mannose metabolism (pae00051)

## Metabolites
Adenosine triphosphate; ADP; beta-D-Fructose 1,6-bisphosphate; Fructose 1,6-bisphosphate; Fructose 1-phosphate; Hydrogen ion; β-D-fructofuranose 1-phosphate

## Gene Ontology
Function: 1-phosphofructokinase activity; catalytic activity; phosphofructokinase activity; phosphotransferase activity, alcohol group as acceptor; transferase activity; transferase activity, transferring phosphorus-containing groups
Process: carbohydrate metabolic process; metabolic process; primary metabolic process